Pathway figure: Proposed pathways for  biosynthesis catalyzed by PGA1 and PGA2
Paper: Two Cytochrome P450 Monooxygenases Catalyze Early Hydroxylation Steps in the Potato Steroid Glycoalkaloid Biosynthetic Pathway. Naoyuki Umemoto, et al. Plant Physiol. 2016 Aug;171(4):2458-2467. PMC4972264, F4
Possible Homo sapiens genes, matched automatically to the figure's text: AIRE

Caption: Proposed pathways for biosynthesis catalyzed by PGA1 and PGA2. Compounds that accumulated in the PGA1-knockdown plants (red circles) and the PGA2-knockdown plants (light blue circles) are shown. Solid arrows are indicated as metabolite flows of PGA1 (red) and PGA2 (light blue). Dashed and gray arrows are putative. OH-CHR, hydroxycholesterol.
